probable transporter (membrane subunit) (PA2073)

Organism: Pseudomonas aeruginosa PAO1
Location: Cytoplasmic Membrane
General function: nucleobase transport
Specific function: nucleobase transmembrane transporter activity

Gene Ontology
Component: membrane
Function: nucleobase transmembrane transporter activity
Process: nucleobase transport